DIRAS3 (DIRAS family GTPase 3)
Homo sapiens, CollecTRI2

Regulator class: candidate transcription cofactor
Content: signed links from curated resources and from text mining of abstracts (ExTRI2); counts in brackets are statements of an increase or a decrease

Activated targets (11):
- BAX (BCL2 associated X, apoptosis regulator): ExTRI2; PMID 33038921
- CDH1 (cadherin 1): ExTRI2; PMID 29201236
- CDKN1A (cyclin dependent kinase inhibitor 1A): ExTRI2 (5 up, 0 down); PMID 29156798, 15475444, 33038921, 16757345, 24676336
- CDKN1B (cyclin dependent kinase inhibitor 1B): ExTRI2 (4 up, 0 down); PMID 19639215, 29156798, 23247805
- CHKA (choline kinase alpha): ExTRI2 (2 up, 0 down); PMID 19639215
- DAPK1 (death associated protein kinase 1): ExTRI2; PMID 23247805
- DCTN6 (dynactin subunit 6): ExTRI2 (2 up, 0 down); PMID 23247805, 24676336
- MAP1LC3A (microtubule associated protein 1 light chain 3 alpha): ExTRI2 (2 up, 0 down); PMID 37598541, 34189759
- MAPK8 (mitogen-activated protein kinase 8): ExTRI2; PMID 16757345
- RAB7B (RAB7B, member RAS oncogene family): ExTRI2; PMID 24769729
- TP53 (tumor protein p53): ExTRI2 (2 up, 0 down); PMID 24676336, 33038921

Repressed targets (34):
- MAP2K7 (mitogen-activated protein kinase kinase 7): ExTRI2 (0 up, 2 down); PMID 23157514
- ITGB1 (integrin subunit beta 1): ExTRI2; PMID 23357870
- EIF4EBP1 (eukaryotic translation initiation factor 4E binding protein 1): ExTRI2; PMID 21093415
- PGR (progesterone receptor): ExTRI2; PMID 10987306
- EZH2 (enhancer of zeste 2 polycomb repressive complex 2 subunit): ExTRI2; PMID 31751560
- ESR1 (estrogen receptor 1): ExTRI2; PMID 10987306
- RPS6KB1 (ribosomal protein S6 kinase B1): ExTRI2 (0 up, 2 down); PMID 21093415, 34462379
- AKT1 (AKT serine/threonine kinase 1): ExTRI2 (0 up, 8 down); PMID 24476894, 19639215, 26165148, 27774944, 21933150, 24769729, 27211557
- VEGFA (vascular endothelial growth factor A): ExTRI2 (0 up, 2 down); PMID 34462379, 33038921
- MAPK1 (mitogen-activated protein kinase 1): ExTRI2; PMID 26247722
- TIMP3 (TIMP metallopeptidase inhibitor 3): ExTRI2; PMID 24135786
- CDK2 (cyclin dependent kinase 2): ExTRI2; PMID 19639215
- HIF1A (hypoxia inducible factor 1 subunit alpha): ExTRI2; PMID 34462379
- NFE2L2 (NFE2 like bZIP transcription factor 2): ExTRI2; PMID 38169324
- MMP2 (matrix metallopeptidase 2): ExTRI2; PMID 23247805
- PTK2B (protein tyrosine kinase 2 beta): ExTRI2; PMID 21933150
- CCND1 (cyclin D1): ExTRI2 (0 up, 4 down); PMID 23247805, 15475444, 16757345, 33038921
- ABCB1 (ATP binding cassette subfamily B member 1): ExTRI2; PMID 34189759
- PDK1 (pyruvate dehydrogenase kinase 1): ExTRI2; PMID 34462379
- ERBB2 (erb-b2 receptor tyrosine kinase 2): ExTRI2; PMID 26247722
- MYC (MYC proto-oncogene, bHLH transcription factor): ExTRI2; PMID 33038921
- KRAS (KRas proto-oncogene, GTPase): ExTRI2 (0 up, 2 down); PMID 38169324
- EGFR (epidermal growth factor receptor): ExTRI2 (0 up, 3 down); PMID 24769729, 33038921, 22776648
- TSC2 (TSC complex subunit 2): ExTRI2; PMID 34462379
- PRL (prolactin): ExTRI2; PMID 10987306
- MMP1 (matrix metallopeptidase 1): ExTRI2; PMID 23247805
- XIAP (X-linked inhibitor of apoptosis): ExTRI2; PMID 26247722
- VIM (vimentin): ExTRI2; PMID 29201236
- CDK6 (cyclin dependent kinase 6): ExTRI2; PMID 24676336
- CDH2 (cadherin 2): ExTRI2; PMID 29201236
- STAT3 (signal transducer and activator of transcription 3): ExTRI2 (0 up, 2 down); PMID 16061651, 33038921
- BCL2 (BCL2 apoptosis regulator): ExTRI2 (0 up, 4 down); PMID 24476894, 26247722, 33038921
- MTOR (mechanistic target of rapamycin kinase): ExTRI2; PMID 24769729
- CDK4 (cyclin dependent kinase 4): ExTRI2; PMID 19639215

Targets with no sign in the literature, given a negative sign by the database's default rules (3):
- CASP3 (caspase 3): ExTRI2; PMID 26165148
- FTO (FTO alpha-ketoglutarate dependent dioxygenase): ExTRI2; PMID 37891192
- GNG12 (G protein subunit gamma 12): ExTRI2; PMID 23871723
